Pathway figure: Two main pathways involved in apoptosis regulation
Paper: Estrogen regulation of apoptosis: how can one hormone stimulate and inhibit?. Joan S Lewis-Wambi, et al. Breast Cancer Res. 2009;11(3):206-206. PMC2716493, Figure 1
Possible Homo sapiens genes, matched automatically to the figure's text: FAS, BAD, BID

Caption: The two main pathways involved in apoptosis regulation. (a) The extrinsic pathway begins outside the cell through the activation of receptors on the cell surface by specific molecules known as pro-apoptotic ligands, including CD95L/FasL (receptor CD95/Fas). Once activated, the death domains of these receptors bind to the adapter protein Fas-associated death domain (FADD), resulting in the assembly of death-induced signaling complex (DISC) and recruitment and assembly of initiator caspases 8 and 10. The two caspases are stimulated and processed, releasing active enzyme molecules into the cytosol, where they activate caspases 3, 6, and 7, thereby converging on the intrinsic pathway. (b) The intrinsic (mitochondrial) pathway is initiated in response to cellular signals resulting from DNA damage, a defective cell cycle, detachment from the extracellular matrix, hypoxia, loss of cell survival factors, or other types of severe cell stress. This triggers activation of specific members of the pro-apoptotic Bcl-2 protein family involved in the promotion of apoptosis, Puma and Noxa, which in turn activate the pro-apoptotic proteins Bax or Bak. These two proteins move to the mitochondrial membrane and disrupt the anti-apoptotic function of the Bcl-2 family proteins, allowing for permeabilization of the mitochondrial membrane. Apaf-1, apoptotic protease activating factor 1; Bad, Bcl-2/Bcl-XL-associated death domain protein; Bak, Bcl-2 homologous antagonist-killer protein; Bax, Bcl-2-associated X protein; Bcl-2, B-cell lymphoma-2; Bcl-XL, Bcl-2-related gene, long form; Bid, Bcl-2-interacting domain; Bim, Bcl-2-interacting mediator of cell death; Casp, caspase; Cyt c, cytochrome c; E2, 17β-estradiol; ER, estrogen receptor; ERE, estrogen-responsive element; FasL, Fas ligand; FLIP, FLICE-inhibitory protein; IAP, inhibitor of apoptosis; Noxa, phorbol-12-myristate-13-acetate-induced protein 1; Puma, p53-upregulated modulator of apoptosis.
